Reaction: L-hyoscyamine = (R)-littorine
Mass and charge balanced.
Compounds:
- L-hyoscyamine (MNXM2759; chebi:58164), C17H24NO3, charge 1, SMILES C[NH+]1[C@@H]2CC[C@H]1C[C@@H](OC(=O)[C@H](CO)C1=CC=CC=C1)C2
- (R)-littorine (MNXM5812; chebi:234341), C17H24NO3, charge 1, SMILES C[NH+]1[C@@H]2CC[C@H]1C[C@@H](OC(=O)[C@H](O)CC1=CC=CC=C1)C2

The same reaction in each source database:
- MetaCyc: littorine => (S)-atropine
- ModelSEED: Littorine = Daturine

Names: R08434

Source identifiers: MetaCyc RXN-8255, ModelSEED rxn12081
MetaNetX MNXR196140
